Candidate Homo sapiens genes, from OCR of the figure and alias matching: CTSK, ACP5, COL1A1, BAX, BCL2

Caption: The mechanistic diagram. CircPVT1 is down‐regulated in SIONFH. Overexpressing of circPVT1 down‐regulates TGFβ/Smad2/3 expression and promotes Smad7 activation by targeting miR‐21‐5p, thereby reducing SIONFN
Paper: CircPVT1 up‐regulation attenuates steroid‐induced osteonecrosis of the femoral head through regulating miR‐21‐5p‐mediated Smad7/TGFβ signalling pathway. Yangquan Hao, et al. J Cell Mol Med. 2021 May;25(10):4608-4622. PMC8107079, F9
Pathway figure: CircPVT1 up‐regulation attenuates steroid‐induced osteonecrosis of the femoral head through regulating miR‐21‐5p‐mediated Smad7/TGFB signalling pathway
